Pathway: dimethylallyl diphosphate biosynthesis
Organism: Pseudomonas aeruginosa (strain LESB58)

Class: Isoprenoid biosynthesis

Sub-pathway: dimethylallyl diphosphate from (2E)-4-hydroxy-3-methylbutenyl diphosphate
Step 1 of 1: 4-hydroxy-3-methylbut-2-enyl diphosphate reductase, gene ispH (PLES_49401), UniProt B7V0A0, EC 1.17.7.4
  isopentenyl diphosphate + 2 oxidized [2Fe-2S]-[ferredoxin] + H2O = (2E)-4-hydroxy-3-methylbut-2-enyl diphosphate + 2 reduced [2Fe-2S]-[ferredoxin] + 2 H(+) [RHEA:24488]
  dimethylallyl diphosphate + 2 oxidized [2Fe-2S]-[ferredoxin] + H2O = (2E)-4-hydroxy-3-methylbut-2-enyl diphosphate + 2 reduced [2Fe-2S]-[ferredoxin] + 2 H(+) [RHEA:24825]
  Cofactors: [4Fe-4S] cluster
  Function: Catalyzes the conversion of 1-hydroxy-2-methyl-2-(E)-butenyl 4-diphosphate (HMBPP) into a mixture of isopentenyl diphosphate (IPP) and dimethylallyl diphosphate (DMAPP). Acts in the terminal step of the DOXP/MEP pathway for isoprenoid precursor biosynthesis.
  Evidence for the pathway: by sequence model
